Candidate Homo sapiens genes, from OCR of the figure and alias matching: SOD1, SOD2, SOD3, PDC, HIF1A, NR1H2, ATM, ATR, ANTXR1, MMAB, SERPINA2

Caption: DNA damage as the ontological link between diabetes, obesity, and cancer. 1-High glucose inhibits the nucleotide excision repair (NER) pathway leading to a compromised DNA repair mechanism 2- Hyperglycemia triggers the overproduction of ROS leading to oxidative stress which causes DNA damage 3-Chronic inflammation in obese individuals disrupts the redox balance contributing to oxidative stress-induced DNA damage 4-Elevated levels of leptin and estrogen in obesity induces DNA damage. Estrogen binds with its receptor estrogen receptor α (ER) to inhibit the DNA damage responders—Ataxia telangiectasia mutated (ATM) and ATM- and Rad3-related (ATR) kinases
Paper: Integrating the metabolic and molecular circuits in diabetes, obesity and cancer: a comprehensive review. Shrikirti Anand, et al. Discov Oncol. 2024 Dec;15(NA). PMC11655924, F4
Pathway figure: DNA damage as the ontological link between diabetes, obesity, and cancer
